MNXR104056: RN0031

Reaction: Dibenzo[a,l]pyrene-11,12-diol (MNXM162956) = Dibenzo[a,l]pyrene-11,12-epoxide (MNXM162957) + H2O (WATER)
Mass and charge balanced.
Compounds:
- Dibenzo[a,l]pyrene-11,12-diol (MNXM162956; biggM:CN0018), C24H16O2, charge 0, SMILES O[C@@H]1C=CC2=C(C=C3C=CC4=CC=CC5=C6C=CC=CC6=C2C3=C45)[C@H]1O
- Dibenzo[a,l]pyrene-11,12-epoxide (MNXM162957; biggM:CN0017), C24H14O, charge 0, SMILES C1=CC2=C(C=C1)C1=C3C(=CC4=C1C=CC1OC41)C=CC1=CC=CC2=C13
- H2O (WATER; mnx:WATER), H2O, charge 0, SMILES [H]O[H]

The same reaction in each source database:
- BiGG RN0031C (RN0031): Dibenzo[a,l]pyrene-11,12-diol = H2O H2O + Dibenzo[a,l]pyrene-11,12-epoxide
- BiGG RN0031R (RN0031): Dibenzo[a,l]pyrene-11,12-diol = H2O H2O + Dibenzo[a,l]pyrene-11,12-epoxide
- BiGG RN0031X (RN0031): Dibenzo[a,l]pyrene-11,12-diol = H2O H2O + Dibenzo[a,l]pyrene-11,12-epoxide
- VMH RN0031C: Water + Dibenzo[A,L]Pyrene-11,12-Epoxide => Dibenzo[A,L]Pyrene-11,12-Diol
- VMH RN0031R: Water + Dibenzo[A,L]Pyrene-11,12-Epoxide => Dibenzo[A,L]Pyrene-11,12-Diol
- VMH RN0031X: Water + Dibenzo[A,L]Pyrene-11,12-Epoxide => Dibenzo[A,L]Pyrene-11,12-Diol
